Organism: Saccharomyces cerevisiae S288C
Source: YHTP2008, clusters from affinity purification and mass spectrometry

Subunits:
- TDH1
- TDH2

Complex: High-throughput cluster 341